Ligand: A-182086
Type: synthetic organic

Targets:
- ETA receptor [EDNRA] (antagonist; pKi 9.7; human; PMID 12193066)
- ETB receptor [EDNRB] (antagonist; pKi 8.9; human; PMID 12193066)